MooneyRivlin (CellML model, repository hashem65/DeformationGradientField)

Publication: PMID pubmed_id

This is a CellML version of the Mooney-Rivlin constitutive material law, defining the relation between the eight independent strain components and the stress components. It is assumed that the strain components will be controlled externally by the application using this CellML model.
We'll use this component as the "interface" to the model, all other components are hidden via encapsulation in this component.
In this simple model we only have one component, which holds the six equations.

Component interface
  values: C11 = 0 strain, C22 = 0 strain, C33 = 0 strain, C12 = 0 strain, C13 = 0 strain, C23 = 0 strain, c1 = 2 strain, c2 = 6 strain, Tdev11 = 0 stress, Tdev22 = 0 stress, Tdev33 = 0 stress, Tdev12 = 0 stress, Tdev13 = 0 stress, Tdev23 = 0 stress
Component equations
  Tdev11 = 2 * c1 + 2 * c2 * (C22 + C33)
  Tdev22 = 2 * c1 + 2 * c2 * (C11 + C33)
  Tdev33 = 2 * c1 + 2 * c2 * (C11 + C22)
  Tdev12 = (-2) * C12 * c2
  Tdev13 = (-2) * C13 * c2
  Tdev23 = (-2) * C23 * c2